Reaction catalysed:
- an S-alkyl-L-cysteine S-oxide = an S-alkyl sulfenate + 2-aminoprop-2-enoate
Rhea reactions: an S-alkyl-L-cysteine S-oxide = an S-alkyl sulfenate + 2-aminoprop-2-enoate (RHEA:20141); alliin = allylsulfenate + 2-aminoprop-2-enoate (RHEA:54688); S-1-propenyl-L-cysteine sulfoxide = (E)-prop-1-en-1-SO-peroxol + 2-aminoprop-2-enoate (RHEA:69348)
Cofactors recorded on its proteins: pyridoxal 5'-phosphate (4)

Swiss-Prot proteins (4 in 3 organisms):
- Allium cepa (Onion): P31757
- Allium cepa var. aggregatum (Shallot) (Allium ascalonicum): P31756
- Allium sativum (Garlic): Q01594, Q41233

This is EC 4.4.1.4, alliin lyase.
Other names: alliinase; cysteine sulfoxide lyase; cysteine sulphoxide lyase; L-cysteine sulfoxide lyase
Class: Lyases (EC 4.-.-.-) > Carbon-sulfur lyases (EC 4.4.-.-) > Carbon-sulfur lyases (EC 4.4.1.-)
Comments:
- A pyridoxal-phosphate protein.
